Nup62 (MGI:MGI:1351500)
Organism: Mus musculus
Type: Gene Ontology causal activity model

Annotated activities:
- Nup62 has Hsp70 protein binding; occurs in connective tissue cell [PMID 19581287]
- Nup62 has Hsp90 protein binding; occurs in connective tissue cell [PMID 19581287]
- Nup62 acts causally upstream of or within cellular senescence [PMID 15572682]
- Nup62 has protein binding; input Kpnb1; occurs in connective tissue cell [PMID 19581287]
- Nup62 has protein binding; input Nr3c1; occurs in connective tissue cell [PMID 19581287]
- Nup62 has protein binding; input Osbpl8 [PMID 22683860]
- Nup62 has protein binding; input Exoc7 [PMID 22683860]
Other statements:
- Nup62 (located in nuclear membrane) [PMID 22683860]
- Nup62 (part of nuclear pore) [GO_REF:0000008]
- Nup62 (part of ribonucleoprotein complex) [PMID 18809582]